A pathway curated in 888 organisms.

Members:
- 3-phosphoshikimate 1-carboxyvinyltransferase (EC 2.5.1.19), 45 proteins: 3-phosphoshikimate + phosphoenolpyruvate = 5-O-(1-carboxyvinyl)-3-phosphoshikimate + phosphate

Sub-pathway: chorismate from D-erythrose 4-phosphate and phosphoenolpyruvate
Step 1 of 7:
- Phospho-2-dehydro-3-deoxyheptonate aldolase, Trp-sensitive (EC 2.5.1.54), 10 proteins: D-erythrose 4-phosphate + phosphoenolpyruvate + H2O = 7-phospho-2-dehydro-3-deoxy-D-arabino-heptonate + phosphate
- Phospho-2-dehydro-3-deoxyheptonate aldolase (EC 2.5.1.54), 8 proteins: D-erythrose 4-phosphate + phosphoenolpyruvate + H2O = 7-phospho-2-dehydro-3-deoxy-D-arabino-heptonate + phosphate
- Phospho-2-dehydro-3-deoxyheptonate aldolase 1, chloroplastic (EC 2.5.1.54), 6 proteins: D-erythrose 4-phosphate + phosphoenolpyruvate + H2O = 7-phospho-2-dehydro-3-deoxy-D-arabino-heptonate + phosphate
- Phospho-2-dehydro-3-deoxyheptonate aldolase 2, chloroplastic (EC 2.5.1.54), 5 proteins: D-erythrose 4-phosphate + phosphoenolpyruvate + H2O = 7-phospho-2-dehydro-3-deoxy-D-arabino-heptonate + phosphate
- Phospho-2-dehydro-3-deoxyheptonate aldolase, Tyr-sensitive (EC 2.5.1.54), 4 proteins: D-erythrose 4-phosphate + phosphoenolpyruvate + H2O = 7-phospho-2-dehydro-3-deoxy-D-arabino-heptonate + phosphate
- Phospho-2-dehydro-3-deoxyheptonate aldolase, tyrosine-inhibited (EC 2.5.1.54), 3 proteins: D-erythrose 4-phosphate + phosphoenolpyruvate + H2O = 7-phospho-2-dehydro-3-deoxy-D-arabino-heptonate + phosphate
- Phospho-2-dehydro-3-deoxyheptonate aldolase, phenylalanine-inhibited (EC 2.5.1.54), 2 proteins: D-erythrose 4-phosphate + phosphoenolpyruvate + H2O = 7-phospho-2-dehydro-3-deoxy-D-arabino-heptonate + phosphate
- Phospho-2-dehydro-3-deoxyheptonate aldolase, Phe-sensitive (EC 2.5.1.54), 2 proteins: D-erythrose 4-phosphate + phosphoenolpyruvate + H2O = 7-phospho-2-dehydro-3-deoxy-D-arabino-heptonate + phosphate
- Phospho-2-dehydro-3-deoxyheptonate aldolase AroG (EC 2.5.1.54), 2 proteins: D-erythrose 4-phosphate + phosphoenolpyruvate + H2O = 7-phospho-2-dehydro-3-deoxy-D-arabino-heptonate + phosphate
- Putative phospho-2-dehydro-3-deoxyheptonate aldolase (EC 2.5.1.54), 1 protein: D-erythrose 4-phosphate + phosphoenolpyruvate + H2O = 7-phospho-2-dehydro-3-deoxy-D-arabino-heptonate + phosphate
- Protein AroA(G) (EC 2.5.1.54, 5.4.99.5), 1 protein: D-erythrose 4-phosphate + phosphoenolpyruvate + H2O = 7-phospho-2-dehydro-3-deoxy-D-arabino-heptonate + phosphate; chorismate = prephenate
- Probable phospho-2-dehydro-3-deoxyheptonate aldolase, chloroplastic (EC 2.5.1.54), 1 protein: D-erythrose 4-phosphate + phosphoenolpyruvate + H2O = 7-phospho-2-dehydro-3-deoxy-D-arabino-heptonate + phosphate
Step 2 of 7:
- 3-dehydroquinate synthase (EC 4.2.3.4), 522 proteins: 7-phospho-2-dehydro-3-deoxy-D-arabino-heptonate = 3-dehydroquinate + phosphate
- Pentafunctional AROM polypeptide (EC 4.2.3.4, 2.5.1.19, 2.7.1.71, 4.2.1.10, 1.1.1.25), 57 proteins: 7-phospho-2-dehydro-3-deoxy-D-arabino-heptonate = 3-dehydroquinate + phosphate; 3-dehydroquinate = 3-dehydroshikimate + H2O; shikimate + NADP(+) = 3-dehydroshikimate + NADPH + H(+); shikimate + ATP = 3-phosphoshikimate + ADP + H(+); 3-phosphoshikimate + phosphoenolpyruvate = 5-O-(1-carboxyvinyl)-3-phosphoshikimate + phosphate
- 3-dehydroquinate synthase, chloroplastic (EC 4.2.3.4), 3 proteins: 7-phospho-2-dehydro-3-deoxy-D-arabino-heptonate = 3-dehydroquinate + phosphate
- Pentafunctional AROM polypeptide 1 (EC 4.2.3.4, 2.5.1.19, 2.7.1.71, 4.2.1.10, 1.1.1.25), 2 proteins: 7-phospho-2-dehydro-3-deoxy-D-arabino-heptonate = 3-dehydroquinate + phosphate; 3-dehydroquinate = 3-dehydroshikimate + H2O; shikimate + NADP(+) = 3-dehydroshikimate + NADPH + H(+); shikimate + ATP = 3-phosphoshikimate + ADP + H(+); 3-phosphoshikimate + phosphoenolpyruvate = 5-O-(1-carboxyvinyl)-3-phosphoshikimate + phosphate
- Pentafunctional AROM polypeptide 2 (EC 4.2.3.4, 2.5.1.19, 2.7.1.71, 4.2.1.10, 1.1.1.25), 2 proteins: 7-phospho-2-dehydro-3-deoxy-D-arabino-heptonate = 3-dehydroquinate + phosphate; 3-dehydroquinate = 3-dehydroshikimate + H2O; shikimate + NADP(+) = 3-dehydroshikimate + NADPH + H(+); shikimate + ATP = 3-phosphoshikimate + ADP + H(+); 3-phosphoshikimate + phosphoenolpyruvate = 5-O-(1-carboxyvinyl)-3-phosphoshikimate + phosphate
- Bifunctional shikimate kinase/3-dehydroquinate synthase (EC 2.7.1.71, 4.2.3.4), 2 proteins: 7-phospho-2-dehydro-3-deoxy-D-arabino-heptonate = 3-dehydroquinate + phosphate; shikimate + ATP = 3-phosphoshikimate + ADP + H(+)
- Bifunctional 3-dehydroquinate synthase/phosphatase (EC 4.2.3.4, 3.6.1.-), 1 protein: 7-phospho-2-dehydro-3-deoxy-D-arabino-heptonate = 3-dehydroquinate + phosphate
Step 3 of 7:
- 3-dehydroquinate dehydratase (EC 4.2.1.10), 503 proteins: 3-dehydroquinate = 3-dehydroshikimate + H2O
- Pentafunctional AROM polypeptide (EC 4.2.3.4, 2.5.1.19, 2.7.1.71, 4.2.1.10, 1.1.1.25), 57 proteins: 7-phospho-2-dehydro-3-deoxy-D-arabino-heptonate = 3-dehydroquinate + phosphate; 3-dehydroquinate = 3-dehydroshikimate + H2O; shikimate + NADP(+) = 3-dehydroshikimate + NADPH + H(+); shikimate + ATP = 3-phosphoshikimate + ADP + H(+); 3-phosphoshikimate + phosphoenolpyruvate = 5-O-(1-carboxyvinyl)-3-phosphoshikimate + phosphate
- 3-dehydroquinate dehydratase 1 (EC 4.2.1.10), 6 proteins: 3-dehydroquinate = 3-dehydroshikimate + H2O
- 3-dehydroquinate dehydratase 2 (EC 4.2.1.10), 6 proteins: 3-dehydroquinate = 3-dehydroshikimate + H2O
- Shikimate biosynthesis protein AroDE (EC 4.2.1.10, 1.1.1.25), 3 proteins: 3-dehydroquinate = 3-dehydroshikimate + H2O; shikimate + NADP(+) = 3-dehydroshikimate + NADPH + H(+)
- Pentafunctional AROM polypeptide 1 (EC 4.2.3.4, 2.5.1.19, 2.7.1.71, 4.2.1.10, 1.1.1.25), 2 proteins: 7-phospho-2-dehydro-3-deoxy-D-arabino-heptonate = 3-dehydroquinate + phosphate; 3-dehydroquinate = 3-dehydroshikimate + H2O; shikimate + NADP(+) = 3-dehydroshikimate + NADPH + H(+); shikimate + ATP = 3-phosphoshikimate + ADP + H(+); 3-phosphoshikimate + phosphoenolpyruvate = 5-O-(1-carboxyvinyl)-3-phosphoshikimate + phosphate
- Pentafunctional AROM polypeptide 2 (EC 4.2.3.4, 2.5.1.19, 2.7.1.71, 4.2.1.10, 1.1.1.25), 2 proteins: 7-phospho-2-dehydro-3-deoxy-D-arabino-heptonate = 3-dehydroquinate + phosphate; 3-dehydroquinate = 3-dehydroshikimate + H2O; shikimate + NADP(+) = 3-dehydroshikimate + NADPH + H(+); shikimate + ATP = 3-phosphoshikimate + ADP + H(+); 3-phosphoshikimate + phosphoenolpyruvate = 5-O-(1-carboxyvinyl)-3-phosphoshikimate + phosphate
- Bifunctional 3-dehydroquinate dehydratase/shikimate dehydrogenase, chloroplastic (EC 4.2.1.10, 1.1.1.25), 1 protein: 3-dehydroquinate = 3-dehydroshikimate + H2O; shikimate + NADP(+) = 3-dehydroshikimate + NADPH + H(+)
Step 4 of 7:
- Shikimate dehydrogenase (NADP(+)) (EC 1.1.1.25), 467 proteins: shikimate + NADP(+) = 3-dehydroshikimate + NADPH + H(+)
- Pentafunctional AROM polypeptide (EC 4.2.3.4, 2.5.1.19, 2.7.1.71, 4.2.1.10, 1.1.1.25), 57 proteins: 7-phospho-2-dehydro-3-deoxy-D-arabino-heptonate = 3-dehydroquinate + phosphate; 3-dehydroquinate = 3-dehydroshikimate + H2O; shikimate + NADP(+) = 3-dehydroshikimate + NADPH + H(+); shikimate + ATP = 3-phosphoshikimate + ADP + H(+); 3-phosphoshikimate + phosphoenolpyruvate = 5-O-(1-carboxyvinyl)-3-phosphoshikimate + phosphate
- Quinate/shikimate dehydrogenase (EC 1.1.1.282), 37 proteins: L-quinate + NAD(+) = 3-dehydroquinate + NADH + H(+); L-quinate + NADP(+) = 3-dehydroquinate + NADPH + H(+); shikimate + NADP(+) = 3-dehydroshikimate + NADPH + H(+); shikimate + NAD(+) = 3-dehydroshikimate + NADH + H(+)
- Shikimate dehydrogenase (EC 1.1.1.25), 4 proteins: shikimate + NADP(+) = 3-dehydroshikimate + NADPH + H(+)
- Shikimate biosynthesis protein AroDE (EC 4.2.1.10, 1.1.1.25), 3 proteins: 3-dehydroquinate = 3-dehydroshikimate + H2O; shikimate + NADP(+) = 3-dehydroshikimate + NADPH + H(+)
- Quinate/shikimate dehydrogenase (NAD(+)) (EC 1.1.1.-, 1.1.1.24), 3 proteins: L-quinate + NAD(+) = 3-dehydroquinate + NADH + H(+); shikimate + NAD(+) = 3-dehydroshikimate + NADH + H(+)
- Pentafunctional AROM polypeptide 1 (EC 4.2.3.4, 2.5.1.19, 2.7.1.71, 4.2.1.10, 1.1.1.25), 2 proteins: 7-phospho-2-dehydro-3-deoxy-D-arabino-heptonate = 3-dehydroquinate + phosphate; 3-dehydroquinate = 3-dehydroshikimate + H2O; shikimate + NADP(+) = 3-dehydroshikimate + NADPH + H(+); shikimate + ATP = 3-phosphoshikimate + ADP + H(+); 3-phosphoshikimate + phosphoenolpyruvate = 5-O-(1-carboxyvinyl)-3-phosphoshikimate + phosphate
- Pentafunctional AROM polypeptide 2 (EC 4.2.3.4, 2.5.1.19, 2.7.1.71, 4.2.1.10, 1.1.1.25), 2 proteins: 7-phospho-2-dehydro-3-deoxy-D-arabino-heptonate = 3-dehydroquinate + phosphate; 3-dehydroquinate = 3-dehydroshikimate + H2O; shikimate + NADP(+) = 3-dehydroshikimate + NADPH + H(+); shikimate + ATP = 3-phosphoshikimate + ADP + H(+); 3-phosphoshikimate + phosphoenolpyruvate = 5-O-(1-carboxyvinyl)-3-phosphoshikimate + phosphate
- Bifunctional 3-dehydroquinate dehydratase/shikimate dehydrogenase, chloroplastic (EC 4.2.1.10, 1.1.1.25), 1 protein: 3-dehydroquinate = 3-dehydroshikimate + H2O; shikimate + NADP(+) = 3-dehydroshikimate + NADPH + H(+)
Step 5 of 7:
- Shikimate kinase (EC 2.7.1.71), 344 proteins: shikimate + ATP = 3-phosphoshikimate + ADP + H(+)
- Shikimate kinase 2 (EC 2.7.1.71), 62 proteins: shikimate + ATP = 3-phosphoshikimate + ADP + H(+)
- Pentafunctional AROM polypeptide (EC 4.2.3.4, 2.5.1.19, 2.7.1.71, 4.2.1.10, 1.1.1.25), 57 proteins: 7-phospho-2-dehydro-3-deoxy-D-arabino-heptonate = 3-dehydroquinate + phosphate; 3-dehydroquinate = 3-dehydroshikimate + H2O; shikimate + NADP(+) = 3-dehydroshikimate + NADPH + H(+); shikimate + ATP = 3-phosphoshikimate + ADP + H(+); 3-phosphoshikimate + phosphoenolpyruvate = 5-O-(1-carboxyvinyl)-3-phosphoshikimate + phosphate
- Shikimate kinase 1 (EC 2.7.1.71), 48 proteins: shikimate + ATP = 3-phosphoshikimate + ADP + H(+)
- Pentafunctional AROM polypeptide 1 (EC 4.2.3.4, 2.5.1.19, 2.7.1.71, 4.2.1.10, 1.1.1.25), 2 proteins: 7-phospho-2-dehydro-3-deoxy-D-arabino-heptonate = 3-dehydroquinate + phosphate; 3-dehydroquinate = 3-dehydroshikimate + H2O; shikimate + NADP(+) = 3-dehydroshikimate + NADPH + H(+); shikimate + ATP = 3-phosphoshikimate + ADP + H(+); 3-phosphoshikimate + phosphoenolpyruvate = 5-O-(1-carboxyvinyl)-3-phosphoshikimate + phosphate
- Pentafunctional AROM polypeptide 2 (EC 4.2.3.4, 2.5.1.19, 2.7.1.71, 4.2.1.10, 1.1.1.25), 2 proteins: 7-phospho-2-dehydro-3-deoxy-D-arabino-heptonate = 3-dehydroquinate + phosphate; 3-dehydroquinate = 3-dehydroshikimate + H2O; shikimate + NADP(+) = 3-dehydroshikimate + NADPH + H(+); shikimate + ATP = 3-phosphoshikimate + ADP + H(+); 3-phosphoshikimate + phosphoenolpyruvate = 5-O-(1-carboxyvinyl)-3-phosphoshikimate + phosphate
- Shikimate kinase 1, chloroplastic (EC 2.7.1.71), 2 proteins: shikimate + ATP = 3-phosphoshikimate + ADP + H(+)
- Shikimate kinase 2, chloroplastic (EC 2.7.1.71), 2 proteins: shikimate + ATP = 3-phosphoshikimate + ADP + H(+)
- Putative shikimate kinase (EC 2.7.1.71), 2 proteins: shikimate + ATP = 3-phosphoshikimate + ADP + H(+)
- Bifunctional shikimate kinase/3-dehydroquinate synthase (EC 2.7.1.71, 4.2.3.4), 2 proteins: 7-phospho-2-dehydro-3-deoxy-D-arabino-heptonate = 3-dehydroquinate + phosphate; shikimate + ATP = 3-phosphoshikimate + ADP + H(+)
- Shikimate kinase, chloroplastic (EC 2.7.1.71), 1 protein: shikimate + ATP = 3-phosphoshikimate + ADP + H(+)
- Shikimate kinase 3, chloroplastic (EC 2.7.1.71), 1 protein: shikimate + ATP = 3-phosphoshikimate + ADP + H(+)
Step 6 of 7:
- 3-phosphoshikimate 1-carboxyvinyltransferase (EC 2.5.1.19), 534 proteins: 3-phosphoshikimate + phosphoenolpyruvate = 5-O-(1-carboxyvinyl)-3-phosphoshikimate + phosphate
- Pentafunctional AROM polypeptide (EC 4.2.3.4, 2.5.1.19, 2.7.1.71, 4.2.1.10, 1.1.1.25), 57 proteins: 7-phospho-2-dehydro-3-deoxy-D-arabino-heptonate = 3-dehydroquinate + phosphate; 3-dehydroquinate = 3-dehydroshikimate + H2O; shikimate + NADP(+) = 3-dehydroshikimate + NADPH + H(+); shikimate + ATP = 3-phosphoshikimate + ADP + H(+); 3-phosphoshikimate + phosphoenolpyruvate = 5-O-(1-carboxyvinyl)-3-phosphoshikimate + phosphate
- 3-phosphoshikimate 1-carboxyvinyltransferase, chloroplastic (EC 2.5.1.19), 4 proteins: 3-phosphoshikimate + phosphoenolpyruvate = 5-O-(1-carboxyvinyl)-3-phosphoshikimate + phosphate
- 3-phosphoshikimate 1-carboxyvinyltransferase 2 (EC 2.5.1.19), 3 proteins: 3-phosphoshikimate + phosphoenolpyruvate = 5-O-(1-carboxyvinyl)-3-phosphoshikimate + phosphate
- Pentafunctional AROM polypeptide 1 (EC 4.2.3.4, 2.5.1.19, 2.7.1.71, 4.2.1.10, 1.1.1.25), 2 proteins: 7-phospho-2-dehydro-3-deoxy-D-arabino-heptonate = 3-dehydroquinate + phosphate; 3-dehydroquinate = 3-dehydroshikimate + H2O; shikimate + NADP(+) = 3-dehydroshikimate + NADPH + H(+); shikimate + ATP = 3-phosphoshikimate + ADP + H(+); 3-phosphoshikimate + phosphoenolpyruvate = 5-O-(1-carboxyvinyl)-3-phosphoshikimate + phosphate
- Pentafunctional AROM polypeptide 2 (EC 4.2.3.4, 2.5.1.19, 2.7.1.71, 4.2.1.10, 1.1.1.25), 2 proteins: 7-phospho-2-dehydro-3-deoxy-D-arabino-heptonate = 3-dehydroquinate + phosphate; 3-dehydroquinate = 3-dehydroshikimate + H2O; shikimate + NADP(+) = 3-dehydroshikimate + NADPH + H(+); shikimate + ATP = 3-phosphoshikimate + ADP + H(+); 3-phosphoshikimate + phosphoenolpyruvate = 5-O-(1-carboxyvinyl)-3-phosphoshikimate + phosphate
- 3-phosphoshikimate 1-carboxyvinyltransferase 1 (EC 2.5.1.19), 2 proteins: 3-phosphoshikimate + phosphoenolpyruvate = 5-O-(1-carboxyvinyl)-3-phosphoshikimate + phosphate
- 3-phosphoshikimate 1-carboxyvinyltransferase 1, chloroplastic (EC 2.5.1.19), 1 protein: 3-phosphoshikimate + phosphoenolpyruvate = 5-O-(1-carboxyvinyl)-3-phosphoshikimate + phosphate
Step 7 of 7:
- Chorismate synthase (EC 4.2.3.5), 695 proteins: 5-O-(1-carboxyvinyl)-3-phosphoshikimate = chorismate + phosphate
- Chorismate synthase 1 (EC 4.2.3.5), 6 proteins: 5-O-(1-carboxyvinyl)-3-phosphoshikimate = chorismate + phosphate
- Chorismate synthase 2 (EC 4.2.3.5), 6 proteins: 5-O-(1-carboxyvinyl)-3-phosphoshikimate = chorismate + phosphate
- Chorismate synthase (EC 1.5.1.38, 4.2.3.5), 3 proteins: 5-O-(1-carboxyvinyl)-3-phosphoshikimate = chorismate + phosphate; FMNH2 + NADP(+) = FMN + NADPH + 2 H(+)
- Chorismate synthase ARO2 (EC 1.5.1.38, 4.2.3.5), 2 proteins: 5-O-(1-carboxyvinyl)-3-phosphoshikimate = chorismate + phosphate; FMNH2 + NADP(+) = FMN + NADPH + 2 H(+)
- Chorismate synthase, chloroplastic (EC 4.2.3.5), 2 proteins: 5-O-(1-carboxyvinyl)-3-phosphoshikimate = chorismate + phosphate
- Chorismate synthase aro-2 (EC 1.5.1.38, 4.2.3.5), 1 protein: 5-O-(1-carboxyvinyl)-3-phosphoshikimate = chorismate + phosphate; FMNH2 + NADP(+) = FMN + NADPH + 2 H(+)
- Chorismate synthase 1, chloroplastic (EC 4.2.3.5), 1 protein: 5-O-(1-carboxyvinyl)-3-phosphoshikimate = chorismate + phosphate
- Chorismate synthase 2, chloroplastic (EC 4.2.3.5), 1 protein: 5-O-(1-carboxyvinyl)-3-phosphoshikimate = chorismate + phosphate

Pathway: chorismate biosynthesis (metabolic intermediate biosynthesis).
